Glycogen biosynthesis in Aeromonas hydrophila subsp. hydrophila (strain ATCC 7966 / DSM 30187 / BCRC 13018 / CCUG 14551 / JCM 1027 / KCTC 2358 / NCIMB 9240 / NCTC 8049)

Class: Glycan biosynthesis

Member: Glycogen synthase, gene glgA (AHA_3804), UniProt A0KPQ1, EC 2.4.1.21
  [(1->4)-alpha-D-glucosyl](n) + ADP-alpha-D-glucose = [(1->4)-alpha-D-glucosyl](n+1) + ADP + H(+) [RHEA:18189]
  Function: Synthesizes alpha-1,4-glucan chains using ADP-glucose.
  Evidence for the pathway: by sequence model
